# Oxidoreductase UcpA (ucpA, b2426, UniProt P37440)

Organism: Escherichia coli K-12 MG1655
EC: 1.-.-.-
General function: oxidoreductase activity

## Gene Ontology
Function: oxidoreductase activity